MNXR171538: reaction in the MetaNetX namespace

Reaction: an N-(acyl)-sphingosylphosphocholine = an N-(acyl)-sphingosyl-1,3-cyclic phosphate + choline
Mass and charge balanced.
Compounds:
- an N-(acyl)-sphingosylphosphocholine (MNXM1364430; chebi:64583), C9H19N2O6P*2, charge 0, SMILES [*]C(=O)N[C@@H](COP(=O)([O-])OCC[N+](C)(C)C)[C@@H]([*])O
- an N-(acyl)-sphingosyl-1,3-cyclic phosphate (MNXM743138; chebi:143892), C4H5NO5P*2, charge -1, SMILES [*]C(=O)N[C@H]1COP(=O)([O-])O[C@@H]1[*]
- choline (MNXM90; chebi:15354), C5H14NO, charge 1, SMILES C[N+](C)(C)CCO

The same reaction in each source database:
- Rhea 60652: an N-(acyl)-sphingosylphosphocholine = an N-(acyl)-sphingosyl-1,3-cyclic phosphate + choline
